Caprolactam degradation in Kluyveromyces marxianus
Subsystem of Kluyveromyces_marxianus-GEM, a genome-scale metabolic model of Kluyveromyces marxianus. It holds 4 reactions and 13 genes.

- 6-hydroxyhexanoic acid + NADP(+) <-> adipate semialdehyde + H+ + NADPH in the cytoplasm. 6-Hydroxyhexanoate:NADP+ oxidoreductase (EC 1.1.1.2), encoded by ADH1 or ADH2 or ADH3 or ADH4 or ADH6 or GRE2.
- adipate semialdehyde + H2O + NADP(+) <-> adipate + H+ + NADPH in the cytoplasm. 6-oxohexanoate:NADP oxidoreductase (EC 1.2.1.4, 1.2.1.63), encoded by ALD2 or ALD4 or ALD5 or ALD6 or aldA.
- 5-carboxy-2-pentenoyl-CoA + H2O <-> (3S)-3-hydroxyadipyl-CoA in the cytoplasm. (3S)-3-hydroxyacyl-CoA hydro-lyase (EC 4.2.1.17), encoded by FOX2.
- (3S)-3-hydroxyadipyl-CoA + NAD <-> 3-oxoadipyl-CoA + H+ + NADH in the cytoplasm. (S)-3-hydroxyacyl-CoA:NAD+ oxidoreductase (EC 1.1.1.35), encoded by FOX2 or KLMA_30357.